Organism: Schistosoma japonicum (Blood fluke)

Sub-pathway: quinolinate from L-kynurenine
Step 2 of 3: Kynureninase, gene SJCHGC00887, UniProt Q5DGJ1, EC 3.7.1.3
  L-kynurenine + H2O = anthranilate + L-alanine + H(+) [RHEA:16813]
  3-hydroxy-L-kynurenine + H2O = 3-hydroxyanthranilate + L-alanine + H(+) [RHEA:25143]
  Cofactors: pyridoxal 5'-phosphate
  Location: Cytoplasm
  Evidence for the pathway: by sequence model

Pathway: NAD(+) biosynthesis (cofactor biosynthesis) in Schistosoma japonicum (Blood fluke).
